Reaction: 2 a reduced ferredoxin [iron-sulfur] cluster + 2 H(+) + echinenone + O2 = 2 an oxidized ferredoxin [iron-sulfur] cluster + 3-Hydroxyechinenone + H2O
Mass and charge balanced.
Compounds:
- a reduced ferredoxin [iron-sulfur] cluster (MNXM169; metacycM:Reduced-ferredoxins), Fe2S2*8, charge 1, SMILES [*][*][Fe+2]1([*][*])[S-2][Fe+3]([*][*])([*][*])[S-2]1
- H(+) (MNXM1; mnx:PROTON), H, charge 1, SMILES [H+]
- echinenone (MNXM3591; chebi:4746), C40H54O, charge 0, SMILES CC1=C(/C=C/C(C)=C/C=C/C(C)=C/C=C/C=C(C)/C=C/C=C(C)/C=C/C2=C(C)C(=O)CCC2(C)C)C(C)(C)CCC1
- O2 (MNXM735438; chebi:15379), O2, charge 0, SMILES O=O
- an oxidized ferredoxin [iron-sulfur] cluster (MNXM178; metacycM:Oxidized-ferredoxins), Fe2S2*8, charge 2, SMILES [*][*][Fe+3]1([*][*])[S-2][Fe+3]([*][*])([*][*])[S-2]1
- 3-Hydroxyechinenone (MNXM734801; chebi:80215), C40H54O2, charge 0, SMILES CC1=C(/C=C/C(C)=C/C=C/C(C)=C/C=C/C=C(C)/C=C/C=C(C)/C=C/C2=C(C)C(=O)[C@@H](O)CC2(C)C)C(C)(C)CCC1
- H2O (WATER; mnx:WATER), H2O, charge 0, SMILES [H]O[H]

The same reaction in each source database:
- KEGG: Echinenone + 2 Reduced ferredoxin + H+ + Oxygen <=> 3-Hydroxyechinenone + 2 Oxidized ferredoxin + H2O

Names: echinenone,reduced ferredoxin [iron-sulfur] cluster:oxygen 3-oxidoreductase; beta-carotene 3-hydroxylase
EC numbers: 1.14.15.24 (beta-carotene 3-hydroxylase)
Source identifiers: KEGG R07562
MetaNetX MNXR149978
